thymidine 5'-triphosphate
Homo sapiens, Comparative Toxicogenomics Database, MeSH C024157

Effects on cell and tissue processes:
- thymidine 5'-triphosphate results in increased positive regulation of telomerase activity, in HEK293 Cells, Telomere (PMID 36959362)
- [Methotrexate affects pyrimidine deoxyribonucleoside triphosphate metabolic process] which results in increased abundance of thymidine 5'-triphosphate, in Melanocytes, Cell Line, Tumor (PMID 22484375)
- [Zoledronic Acid affects regulation of cellular metabolic process] which results in increased abundance of thymidine 5'-triphosphate, in Kidney Tubules, Proximal, Epithelial Cells, Cell Line (PMID 28871336)
